Kinetic measurements of one enzymatic reaction
Arabidopsis thaliana: cystathionine gamma-synthase (EC 2.5.1.48), CGS1 (P55217). Source: Cystathionine gamma-synthase from Arabidopsis thaliana: purification and biochemical characterization of the recombinant enzyme overexpressed in Escherichia coli (PMID 9531508).
  - forward direction; cofactor Pyridoxal phosphate; rate law Ping Pong Bi Bi; recombinant; pH 7.5, 30 °C; concentration(unknown compound) 7.5e-09 to 3.77e-08 M, Km(L-Cysteine) 0.00046 ± 2e-05 M, specific enz. activity 0.00035 mol s^-1 g^-1, concentration(O-Phospho-L-homoserine) 0 to 0.01 M, Km(O-Phospho-L-homoserine) 0.0025 ± 0.0002 M, Vmax 0.00056 ± 1.5e-05 mol s^-1 g^-1, kcat 30 s^-1, concentration(L-Cysteine) 0 to 0.001 M
  - forward direction; inhibited by Propargylglycine; cofactor Pyridoxal phosphate; rate law Irreversible inactivation; recombinant; pH 7.5, 25 °C; rate const. 0.0072 s^-1, concentration(Propargylglycine) 0 to 0.0002 M, Ki(Propargylglycine) 5.5e-05 M, concentration(unknown compound) 1.9e-07 M
Beta vulgaris: cystathionine gamma-synthase (EC 2.5.1.48). Source: Threonine synthetase from higher plants: stimulation by S-adenosylmethionine and inhibition by cysteine (PMID 962947).
  - forward direction; tissue leaf; pH 7.3, 30 °C; concentration(L-Cysteine) 0.001 M, Km(O-Phospho-L-homoserine) 0.0066 M, concentration(O-Phospho-L-homoserine) 0 to 0.005 M
Nicotiana tabacum: cystathionine gamma-synthase (EC 2.5.1.48).
  - forward direction; rate law Noncompetitive inhibition; recombinant; pH 7.5, 22 °C; Ki((Z)-3-(2-Phosphonoethen-1-yl)pyridine-2-carboxylic acid) 0.00096 M, concentration(Pyridoxal phosphate) 0.0001 M, concentration(L-Cysteine) 0 to 0.001 M, concentration(O-Phospho-L-homoserine) 0.01 M
  - forward direction; rate law Noncompetitive inhibition; recombinant; pH 7.5, 22 °C; concentration(O-Phospho-L-homoserine) 0.01 M, Ki((E)-2-Amino-5-phosphono-3-pentenoic acid) 4.2e-05 M, concentration(Pyridoxal phosphate) 0.0001 M, concentration(L-Cysteine) 0 to 0.001 M
Nicotiana tabacum: cystathionine gamma-synthase (EC 2.5.1.48), CGS1 (Q9ZPL5). Source: Cloning, purification and characterisation of cystathionine gamma-synthase from Nicotiana tabacum (PMID 10595588).
  - forward direction; cofactor Pyridoxal phosphate; rate law Ping Pong Bi Bi; recombinant; pH 7.5, 22 °C; Km(O-Phospho-L-homoserine) 0.0071 ± 0.0031 M, concentration(L-Cysteine) 0.001 M, concentration(O-Phospho-L-homoserine) 0.01 M, concentration(Pyridoxal phosphate) 0.0001 M, Km(L-Cysteine) 0.00023 ± 7e-05 M, Vmax 5.333e-05 mol s^-1 g^-1
  - forward direction; inhibited by Propargylglycine; cofactor Pyridoxal phosphate; rate law Irreversible inactivation; recombinant; pH 7.5, 22 °C; concentration(O-Phospho-L-homoserine) 0.01 M, concentration(Pyridoxal phosphate) 0.0001 M, Ki(Propargylglycine) 1.8e-05 M, concentration(L-Cysteine) 0.001 M, kinact 0.009333 s^-1
  - forward direction; inhibited by 3-(Phosphonomethyl)pyridine-2-carboxylic acid; cofactor Pyridoxal phosphate; rate law Competitive inhibition; recombinant; pH 7.5, 22 °C; concentration(Pyridoxal phosphate) 0.0001 M, concentration(O-Phospho-L-homoserine) 0 to 0.01 M, concentration(L-Cysteine) 0.001 M, Ki(3-(Phosphonomethyl)pyridine-2-carboxylic acid) 0.0002 M
  - forward direction; inhibited by 4-(Phosphonomethyl)pyridine-2-carboxylic acid; cofactor Pyridoxal phosphate; rate law Competitive inhibition; recombinant; pH 7.5, 22 °C; concentration(O-Phospho-L-homoserine) 0 to 0.01 M, concentration(L-Cysteine) 0.001 M, Ki(4-(Phosphonomethyl)pyridine-2-carboxylic acid) 0.0003 M, concentration(Pyridoxal phosphate) 0.0001 M
  - forward direction; inhibited by (Z)-3-(2-Phosphonoethen-1-yl)pyridine-2-carboxylic acid; cofactor Pyridoxal phosphate; rate law Competitive inhibition; recombinant; pH 7.5, 22 °C; concentration(O-Phospho-L-homoserine) 0 to 0.01 M, Ki((Z)-3-(2-Phosphonoethen-1-yl)pyridine-2-carboxylic acid) 0.00045 M, concentration(Pyridoxal phosphate) 0.0001 M, concentration(L-Cysteine) 0.001 M
  - forward direction; inhibited by (E)-2-Amino-5-phosphono-3-pentenoic acid; cofactor Pyridoxal phosphate; rate law Competitive inhibition; recombinant; pH 7.5, 22 °C; concentration(L-Cysteine) 0.001 M, concentration(Pyridoxal phosphate) 0.0001 M, Ki((E)-2-Amino-5-phosphono-3-pentenoic acid) 2.7e-05 M, concentration(O-Phospho-L-homoserine) 0 to 0.01 M
  - forward direction; inhibited by 3-(Phosphonomethyl)pyridine-2-carboxylic acid; cofactor Pyridoxal phosphate; rate law Noncompetitive inhibition; recombinant; pH 7.5, 22 °C; concentration(L-Cysteine) 0 to 0.001 M, concentration(O-Phospho-L-homoserine) 0.01 M, Ki(3-(Phosphonomethyl)pyridine-2-carboxylic acid) 0.00046 M, concentration(Pyridoxal phosphate) 0.0001 M
  - forward direction; inhibited by 4-(Phosphonomethyl)pyridine-2-carboxylic acid; cofactor Pyridoxal phosphate; rate law Noncompetitive inhibition; recombinant; pH 7.5, 22 °C; concentration(Pyridoxal phosphate) 0.0001 M, concentration(L-Cysteine) 0 to 0.001 M, concentration(O-Phospho-L-homoserine) 0.01 M, Ki(4-(Phosphonomethyl)pyridine-2-carboxylic acid) 0.00051 M
Spinacia oleracea: cystathionine gamma-synthase (EC 2.5.1.48), Q7M1J3. Source: Methionine biosynthesis in higher plants. I. Purification and characterization of cystathionine gamma-synthase from spinach chloroplasts (PMID 7840669).
  - forward direction; tissue leaf; rate law Michaelis-Menten; pH 7.5, 30 °C; concentration(L-Cysteine) 0.001 M, concentration(O-Phospho-L-homoserine) 0 to 0.01 M, Km(O-Phospho-L-homoserine) 0.0014 M
  - forward direction; tissue leaf; rate law Competitive product inhibition; pH 7.5, 30 °C; concentration(O-Phospho-L-homoserine) 0.0005 M, IC50(Phosphate) 0.0063 M, Ki(Phosphate) 0.003 M
  - forward direction; tissue leaf; inhibited by Propargylglycine; rate law Competitive inhibition; pH 7.5, 20 °C; concentration(O-Phospho-L-homoserine) 0.01 M, concentration(Propargylglycine) 0 to 0.0002 M, Ki(Propargylglycine) 0.00014 ± 3e-05 M
  - forward direction; tissue leaf; rate law Michaelis-Menten; pH 7.5, 30 °C; concentration(O-Phospho-L-homoserine) 0.01 M, concentration(L-Cysteine) 0 to 0.001 M, Km(L-Cysteine) 0.00018 M
  - forward direction; tissue leaf; inhibited by NaCl
  - forward direction; tissue leaf; inhibited by KCl
  - forward direction; tissue leaf; inhibited by Ammonium sulfate
Triticum aestivum: cystathionine gamma-synthase (EC 2.5.1.48). Source: Purification and Properties of Cystathionine [gamma]-Synthase from Wheat (Triticum aestivum L.) (PMID 12232160).
  - forward direction; cofactor Pyridoxal phosphate; rate law Rapid equilibrium random; pH 7.5, 37 °C; concentration(L-Cysteine) 0 to 0.001 M, concentration(Pyridoxal phosphate) 0.0001 M, Km(O-Phospho-L-homoserine) 0.0036 M, concentration(O-Phospho-L-homoserine) 0 to 0.01 M, Km(L-Cysteine) 0.0005 M
  - forward direction; inhibited by S-Adenosyl-L-methionine; cofactor Pyridoxal phosphate
  - forward direction; inhibited by Propargylglycine; cofactor Pyridoxal phosphate; rate law Irreversible inactivation; pH 7.5, 37 °C; Ki(Propargylglycine) 4.5e-05 M, rate const. 0.002667 s^-1, concentration(Pyridoxal phosphate) 0.0001 M
  - forward direction; inhibited by 4-(Phosphonomethyl)pyridine-2-carboxylic acid; cofactor Pyridoxal phosphate; rate law Competitive inhibition; pH 7.5, 37 °C; concentration(Pyridoxal phosphate) 0.0001 M, concentration(O-Phospho-L-homoserine) 0.01 M, concentration(L-Cysteine) 0.001 M, Ki(4-(Phosphonomethyl)pyridine-2-carboxylic acid) 4.5e-05 M
  - forward direction; inhibited by (Z)-3-(2-Phosphonethen-1-yl)pyridine-2-carboxylic acid; cofactor Pyridoxal phosphate; rate law Competitive inhibition; pH 7.5, 37 °C; concentration(Pyridoxal phosphate) 0.0001 M, concentration(O-Phospho-L-homoserine) 0.01 M, Ki((Z)-3-(2-Phosphonethen-1-yl)pyridine-2-carboxylic acid) 4e-05 M, concentration(L-Cysteine) 0.001 M
  - forward direction; inhibited by DL-(E)-2-Amino-5-phosphono-3-pentenoic acid; cofactor Pyridoxal phosphate; rate law Competitive inhibition; pH 7.5, 37 °C; concentration(L-Cysteine) 0.001 M, concentration(Pyridoxal phosphate) 0.0001 M, concentration(O-Phospho-L-homoserine) 0.01 M, Ki(DL-(E)-2-Amino-5-phosphono-3-pentenoic acid) 1.1e-06 M
  - forward direction; inhibited by 4-(Phosphonomethyl)pyridine-2-carboxylic acid; cofactor Pyridoxal phosphate; rate law Noncompetitive inhibition; pH 7.5, 37 °C; concentration(O-Phospho-L-homoserine) 0.01 M, concentration(Pyridoxal phosphate) 0.0001 M, Ki(4-(Phosphonomethyl)pyridine-2-carboxylic acid) 0.00014 M, concentration(L-Cysteine) 0.001 M
  - forward direction; inhibited by (Z)-3-(2-Phosphonethen-1-yl)pyridine-2-carboxylic acid; cofactor Pyridoxal phosphate; rate law Noncompetitive inhibition; pH 7.5, 37 °C; Ki((Z)-3-(2-Phosphonethen-1-yl)pyridine-2-carboxylic acid) 0.0003 M, concentration(Pyridoxal phosphate) 0.0001 M, concentration(O-Phospho-L-homoserine) 0.01 M, concentration(L-Cysteine) 0.001 M
  - forward direction; inhibited by DL-(E)-2-Amino-5-phosphono-3-pentenoic acid; cofactor Pyridoxal phosphate; rate law Noncompetitive inhibition; pH 7.5, 37 °C; concentration(O-Phospho-L-homoserine) 0.01 M, Ki(DL-(E)-2-Amino-5-phosphono-3-pentenoic acid) 3.5e-06 M, concentration(Pyridoxal phosphate) 0.0001 M, concentration(L-Cysteine) 0.001 M

Reaction: L-Cysteine + O-Phospho-L-homoserine <-> Phosphate + L-Cystathionine (SABIO-RK)